rno-miR-150-5p
Rattus norvegicus, miRTarBase

Content: experimentally tested microRNA to target interactions; genes are those of the organism named

Repressed targets with strong evidence (3):
- Gpnmb (glycoprotein nmb): Luciferase reporter assay, Microarray, qRT-PCR, Western blot; PMID 22911455
- Myb (MYB proto-oncogene, transcription factor): qRT-PCR, Western blot; PMID 23824072
- Vegfa (vascular endothelial growth factor A): Luciferase reporter assay; PMID 26922365
